Transport systems of one family in the Transporter Classification Database (Porters (uniporters, symporters, antiporters)).

MarC or YdeB of 221 aas and 6 TMSs. The role of MarC in MDR is controversial (McDermott et al., 2008). It may function in conjunction with YdeA, an MFS pump (TC# 2.A.1.2.15) (Zakataeva et al. 2006).
Example: MarC of E. coli (P0AEY1) [Bacteria]
Substrates: antimicrobial agent
Protein: marC (P0AEY1) - UPF0056 inner membrane protein MarC - Escherichia coli (strain K12) - 6 TMS - Cell inner membrane / Multi-pass membrane protein
PMIDs: 8383113, 9097039, 9278503, 16738553, 11867724, 15919996, 17954692

Hypothetical protein, PHBW009
Example: PHBW009 of Pyrococcus horikoshii [Archaea]
Protein: PH0214 (O57953) - UPF0056 membrane protein PH0214 - Pyrococcus horikoshii (strain ATCC 700860 / DSM 12428 / JCM 9974 / NBRC 100139 / OT-3) - 6 TMS - Cell membrane / Multi-pass membrane protein
PMIDs: 9679194

The hypothtical YvbC protein
Example: YvbC of Bacillus subtilis (O32244) [Bacteria]
Protein: yvbG (O32244) - UPF0056 membrane protein YvbG - Bacillus subtilis (strain 168) - 6 TMS - Cell membrane / Multi-pass membrane protein
PMIDs: 9384377

The SnatA carrier. Transports glycine, L-alanine, L-serine, L-threonine and a variety of neutral L-amino acids (216 aas; 6 TMSs; Akahane et al., 2003)
Example: ArchaeaSnatA of Thermococcus sp. KS-1 (JC7930 or Q8J305)
Substrates: L-threonine, L-alanine, L-serine, glycine
Protein: Q8J305 - SnatA - Thermococcus sp. (strain KS-1) - 6 TMS - Cell surface
PMIDs: 12761179

Putative multiple antibiotic resistance protein C homologue, YhgN (Carruthers et al. 2010)
Example: YhgN of E. coli (P67143) [Bacteria]
Substrates: antimicrobial agent
Protein: yhgN (P67143) - UPF0056 inner membrane protein YhgN - Escherichia coli (strain K12) - 6 TMS - Cell inner membrane / Multi-pass membrane protein

MarC homologue encoded in an operon with a serine tRNA synthase, serine biosynthetic enzymes, a peptidase and a possible serine exporter (2.A.7.21.9). May be a peptide uptake system.
Example: Putative peptide uptake system of Deferribacter desulfuricans [Proteobacteria]
Substrates: peptide, serine, antimicrobial agent
Protein: D3P9M4 - Multiple antibiotic transporter, MarC family - Deferribacter desulfuricans (strain DSM 14783 / JCM 11476 / NBRC 101012 / SSM1) - 6 TMS

Putative amino acid transporter, YchE, of 215 aas
Example: YchE of E. coli [Proteobacteria]
Substrates: alpha-amino acid
Protein: ychE (P25743) - UPF0056 membrane protein YhcE - Escherichia coli (strain K12) - 6 TMS - Cell membrane / Multi-pass membrane protein

MarC homologue of 216 aas
Example: MarC of Cyanothece sp. [Cyanobacteria]
Substrates: antimicrobial agent
Protein: B8HLY6 - Multiple antibiotic resistance (MarC)-related protein - Cyanothece sp. (strain PCC 7425 / ATCC 29141) - 6 TMS

Together, these records describe The 6 TMS Neutral Amino Acid Transporter (NAAT) Family (TC 2.A.95).